SynGO synapse annotation of Chrnb3
Organism: Mus musculus
Type: Gene Ontology causal activity model
Rationale: Fig.6 "β3-containing nAChRs mediate striatal dopamine release" The application of nicotine to striatal synaptosomes stimulates the release of dopamine. This response can be inhibited by nicotinic antogonist α-conotoxin MII. Sensitivity to α-conotoxin MII is reduced in preparations of a beta3 KO mouse.. Experimental description: "The perfusion method used to examine the release of [3H]dopamine from mouse striatal synaptosomes has been described previously (Grady et al., 2002)"

Annotated activities:
1. activity of Chrnb3 [cell fractionation, knockout, pharmacological assay, radioisotope assay: PMID 14657161]
   part of: presynaptic modulation of chemical synaptic transmission (occurs in dopaminergic synapse (part of striatum)) [PMID 14657161]

Gene products: Chrnb3